Rps6ka1 (ribosomal protein S6 kinase A1)
Mus musculus, PhosphoSitePlus kinase-substrate dataset

Notation: residue and position, then seven residues on each side, with modifiable residues in lower case

Substrates (20):
- Bad (BCL2-associated agonist of cell death): S112 ETRsRHssyPAGtEE in Bcl-2_BAD (in vivo and in vitro); S155 GRELRRMsDEFEGsF in Bcl-2_BAD (in vitro); S112 ETRsRHssyPAGtEE in Bcl-2_BAD (in vivo and in vitro, human kinase); S155 GRELRRMsDEFEGsF in Bcl-2_BAD (in vitro, human kinase); S136 PFRGRsRsAPPNLWA in Bcl-2_BAD (in vitro, human kinase)
- Bsn (bassoon): S2860 KTLQRsLsDPKPLsP (in vitro, rat kinase)
- Casp8 (caspase 8): T265 KMKDRKGtDCDKEAL in Peptidase_C14 (in vivo and in vitro)
- Cebpb (CCAAT/enhancer binding protein beta): T217 AkAKAkktVDKLsDE (in vivo and in vitro)
- Creb1 (cAMP responsive element binding protein 1): S119 EILsRRPsyRkILND in pKID (in vitro)
- Eif4b (eukaryotic translation initiation factor 4B): S422 RERsRtGsEssQtGA (in vivo, human kinase)
- Flna (filamin, alpha): S2152 TRRRRAPsVANIGsH in Filamin (in vivo)
- Gab2 (growth factor receptor bound protein 2-associated protein 2): S620 PsPHRKPstSsVtsD (in vitro); S160 LLRERKSsAPSHSsQ (in vitro); S211 TENARSAsFSQGTRQ (in vitro); S620 PsPHRKPstSsVtsD (in vivo, human kinase); S160 LLRERKSsAPSHSsQ (in vivo, human kinase); S211 TENARSAsFSQGTRQ (in vivo, human kinase)
- H3f3b (H3.3 histone B): S10 tKQTARksTGGkAPR in Histone (in vitro)
- Hmgn1 (high mobility group nucleosomal binding domain 1): S7 _MPKRKVsADGAAkA in HMG14_17 (in vitro)
- Krt17 (keratin 17): S44 AGsCRLGsASGLGSA (in vivo); S44 AGsCRLGsASGLGSA (in vitro, human kinase)
- Magi1 (membrane associated guanylate kinase, WW and PDZ domain containing 1): S733 QPLERKDsQNssQHs in MAGI_u5 (in vivo and in vitro, human kinase)
- Mapk7 (mitogen-activated protein kinase 7): S496 SRLRDGPsAPLEAPE (in vitro); S496 SRLRDGPsAPLEAPE (in vivo, human kinase)
- Mitf (melanogenesis associated transcription factor): S409 KTSSRRSsMSAEETE in DUF3371 (in vivo); S409 KTSSRRSsMSAEETE in DUF3371 (in vivo, human kinase)
- Nr4a1 (nuclear receptor subfamily 4, group A, member 1): S354 GRRGRLPsKPKQPPD (in vitro, human kinase)
- Senp2 (SUMO/sentrin specific peptidase 2): T35 KRRRssstLFsTAVD (in vitro, human kinase); T368 TEDLFEFtEDMEKEI (in vitro, human kinase); S38 RssstLFsTAVDtDE (in vitro, human kinase)
- Stk11 (serine/threonine kinase 11): S431 sNKIRRLsACKQQ__ (in vivo and in vitro)
- Tnni3 (troponin I, cardiac 3): S24 APVRRRssANyRAYA in Troponin-I_N (in vivo and in vitro); S23 PAPVRRRssANyRAY in Troponin-I_N (in vivo and in vitro)
- Ybx1 (Y box protein 1): S100 NPRKyLRsVGDGEtV in CSD (in vivo, human kinase)
- Zfp36 (zinc finger protein 36): S316 LPIFNRIsVsE____ (in vivo and in vitro)
